Network Pharmacology-Based Exploration on the Intervention of Qinghao Biejia Decoction on the Inflammation-Carcinoma Transformation Process of Chronic Liver Disease via MAPK and PI3k/AKT Pathway
Network Pharmacology-Based Exploration on the Intervention of Qinghao Biejia Decoction on the Inflammation-Carcinoma Transformation Process of Chronic Liver Disease via MAPK and PI3k/AKT Pathway. Xin Cheng, et al. Biomed Res Int. 2022;2022:9202128. PMC9586778, F1

Workflow diagram of the network pharmacology study of Qinghao Biejia decoction intervention in Chronic liver disease.
